Transfer of a cytidylyl group: reactions of human microbiome metabolites

Source: MiMeDB, the Microbial Metabolites Database

Reactions (main precursor => main product):
Cytidine triphosphate => CDP-DG(10:0/19:1(9Z)); enzyme: Phosphatidate cytidylyltransferase; found in 1 microbe, among them Escherichia coli; source PathBank
Cytidine triphosphate => CDP-DG(12:0/10:0); enzyme: Phosphatidate cytidylyltransferase; found in 1 microbe, among them Escherichia coli; source PathBank
Cytidine triphosphate => CDP-DG(18:0/14:0); enzyme: Phosphatidate cytidylyltransferase; found in 1 microbe, among them Escherichia coli; source PathBank
Cytidine triphosphate => CDP-DG(18:0/15:0); enzyme: Phosphatidate cytidylyltransferase; found in 1 microbe, among them Escherichia coli; source PathBank
Cytidine triphosphate => CDP-DG(18:0/16:0); enzyme: Phosphatidate cytidylyltransferase; found in 1 microbe, among them Escherichia coli; source PathBank
Cytidine triphosphate => CDP-DG(12:0/14:0); enzyme: Phosphatidate cytidylyltransferase; found in 1 microbe, among them Escherichia coli; source PathBank
Cytidine triphosphate => CDP-DG(12:0/15:0); enzyme: Phosphatidate cytidylyltransferase; found in 1 microbe, among them Escherichia coli; source PathBank
Cytidine triphosphate => CDP-DG(18:0/16:1(9Z)); enzyme: Phosphatidate cytidylyltransferase; found in 1 microbe, among them Escherichia coli; source PathBank
Cytidine triphosphate => CDP-DG(12:0/16:0); enzyme: Phosphatidate cytidylyltransferase; found in 1 microbe, among them Escherichia coli; source PathBank
Cytidine triphosphate => CDP-DG(18:0/18:0); enzyme: Phosphatidate cytidylyltransferase; found in 1 microbe; source PathBank
Cytidine triphosphate => CDP-DG(12:0/16:1(9Z)); enzyme: Phosphatidate cytidylyltransferase; found in 1 microbe, among them Escherichia coli; source PathBank
Cytidine triphosphate => CDP-DG(18:0/18:1(9Z)); enzyme: Phosphatidate cytidylyltransferase; found in 1 microbe, among them Escherichia coli; source PathBank
Cytidine triphosphate => CDP-DG(12:0/18:0); enzyme: Phosphatidate cytidylyltransferase; found in 1 microbe, among them Escherichia coli; source PathBank
Cytidine triphosphate => CDP-DG(18:0/19:1(9Z)); enzyme: Phosphatidate cytidylyltransferase; found in 1 microbe, among them Escherichia coli; source PathBank
Cytidine triphosphate => CDP-DG(12:0/18:1(9Z)); enzyme: Phosphatidate cytidylyltransferase; found in 1 microbe, among them Escherichia coli; source PathBank
Cytidine triphosphate => CDP-DG(12:0/19:1(9Z)); enzyme: Phosphatidate cytidylyltransferase; found in 1 microbe, among them Escherichia coli; source PathBank
Cytidine triphosphate => CDP-DG(18:1(9Z)/10:0(3-OH)); enzyme: Phosphatidate cytidylyltransferase; found in 1 microbe, among them Escherichia coli; source PathBank
Cytidine triphosphate => CDP-DG(18:1(9Z)/15:0); enzyme: Phosphatidate cytidylyltransferase; found in 1 microbe, among them Escherichia coli; source PathBank
Cytidine triphosphate => CDP-DG(18:1(9Z)/19:1(9Z)); enzyme: Phosphatidate cytidylyltransferase; found in 1 microbe, among them Escherichia coli; source PathBank
Cytidine triphosphate => CDP-DG(19:1(9Z)/14:0); enzyme: Phosphatidate cytidylyltransferase; found in 1 microbe, among them Escherichia coli; source PathBank
Cytidine triphosphate => CDP-DG(19:1(9Z)/16:0); enzyme: Phosphatidate cytidylyltransferase; found in 1 microbe, among them Escherichia coli; source PathBank
Cytidine triphosphate => CDP-DG(19:1(9Z)/18:0); enzyme: Phosphatidate cytidylyltransferase; found in 1 microbe, among them Escherichia coli; source PathBank
Cytidine triphosphate => CDP-DG(19:1(9Z)/19:1(9Z)); enzyme: Phosphatidate cytidylyltransferase; found in 1 microbe, among them Escherichia coli; source PathBank
Cytidine triphosphate => CDP-DG(14:0/10:0); enzyme: Phosphatidate cytidylyltransferase; found in 1 microbe, among them Escherichia coli; source PathBank
Cytidine triphosphate => CDP-DG(14:0/12:0); enzyme: Phosphatidate cytidylyltransferase; found in 1 microbe, among them Escherichia coli; source PathBank
Cytidine triphosphate => CDP-DG(14:0/15:0); enzyme: Phosphatidate cytidylyltransferase; found in 1 microbe, among them Escherichia coli; source PathBank
Cytidine triphosphate => CDP-DG(14:0/18:0); enzyme: Phosphatidate cytidylyltransferase; found in 1 microbe, among them Escherichia coli; source PathBank
Cytidine triphosphate => CDP-DG(14:0/19:1(9Z)); enzyme: Phosphatidate cytidylyltransferase; found in 1 microbe, among them Escherichia coli; source PathBank
Cytidine triphosphate => CDP-DG(15:0/10:0); enzyme: Phosphatidate cytidylyltransferase; found in 1 microbe, among them Escherichia coli; source PathBank
Cytidine triphosphate => CDP-DG(15:0/12:0); enzyme: Phosphatidate cytidylyltransferase; found in 1 microbe, among them Escherichia coli; source PathBank
Cytidine triphosphate => CDP-DG(15:0/14:0); enzyme: Phosphatidate cytidylyltransferase; found in 1 microbe, among them Escherichia coli; source PathBank
Cytidine triphosphate => CDP-DG(15:0/15:0); enzyme: Phosphatidate cytidylyltransferase; found in 1 microbe, among them Escherichia coli; source PathBank
Cytidine triphosphate => CDP-DG(15:0/16:0); enzyme: Phosphatidate cytidylyltransferase; found in 1 microbe, among them Escherichia coli; source PathBank
Cytidine triphosphate => CDP-DG(15:0/16:1(9Z)); enzyme: Phosphatidate cytidylyltransferase; found in 1 microbe, among them Escherichia coli; source PathBank
Cytidine triphosphate => CDP-DG(15:0/18:0); enzyme: Phosphatidate cytidylyltransferase; found in 1 microbe, among them Escherichia coli; source PathBank
Cytidine triphosphate => CDP-DG(15:0/18:1(9Z)); enzyme: Phosphatidate cytidylyltransferase; found in 1 microbe, among them Escherichia coli; source PathBank
Cytidine triphosphate => CDP-DG(15:0/19:1(9Z)); enzyme: Phosphatidate cytidylyltransferase; found in 1 microbe, among them Escherichia coli; source PathBank
Cytidine triphosphate => CDP-DG(16:0/10:0); enzyme: Phosphatidate cytidylyltransferase; found in 1 microbe, among them Escherichia coli; source PathBank
Cytidine triphosphate => CDP-DG(10:0(3-OH)/10:0); enzyme: Phosphatidate cytidylyltransferase; found in 1 microbe, among them Escherichia coli; source PathBank
Cytidine triphosphate => CDP-DG(10:0(3-OH)/12:0(3-OH)); enzyme: Phosphatidate cytidylyltransferase; found in 1 microbe, among them Escherichia coli; source PathBank
Cytidine triphosphate => CDP-DG(10:0(3-OH)/12:0); enzyme: Phosphatidate cytidylyltransferase; found in 1 microbe, among them Escherichia coli; source PathBank
Cytidine triphosphate => CDP-DG(10:0(3-OH)/15:0cyclo); enzyme: Phosphatidate cytidylyltransferase; found in 1 microbe, among them Escherichia coli; source PathBank
Cytidine triphosphate => CDP-DG(10:0(3-OH)/16:1(9Z)); enzyme: Phosphatidate cytidylyltransferase; found in 1 microbe, among them Escherichia coli; source PathBank
Cytidine triphosphate => CDP-DG(10:0(3-OH)/16:0); enzyme: Phosphatidate cytidylyltransferase; found in 1 microbe, among them Escherichia coli; source PathBank
Cytidine triphosphate => CDP-DG(10:0(3-OH)/17:0cycw7c); enzyme: Phosphatidate cytidylyltransferase; found in 1 microbe, among them Escherichia coli; source PathBank
Cytidine triphosphate => CDP-DG(10:0(3-OH)/19:0cycv8c); enzyme: Phosphatidate cytidylyltransferase; found in 1 microbe, among them Escherichia coli; source PathBank
Cytidine triphosphate => CDP-DG(10:0(3-OH)/19:iso); enzyme: Phosphatidate cytidylyltransferase; found in 1 microbe, among them Escherichia coli; source PathBank
Cytidine triphosphate => CDP-DG(10:0/10:0(3-OH)); enzyme: Phosphatidate cytidylyltransferase; found in 1 microbe, among them Escherichia coli; source PathBank
Cytidine triphosphate => CDP-DG(10:0/12:0(3-OH)); enzyme: Phosphatidate cytidylyltransferase; found in 1 microbe, among them Escherichia coli; source PathBank
Cytidine triphosphate => CDP-DG(12:0(3-OH)/10:0(3-OH)); enzyme: Phosphatidate cytidylyltransferase; found in 1 microbe, among them Escherichia coli; source PathBank
Cytidine triphosphate => CDP-DG(12:0(3-OH)/10:0); enzyme: Phosphatidate cytidylyltransferase; found in 1 microbe, among them Escherichia coli; source PathBank
Cytidine triphosphate => CDP-DG(12:0(3-OH)/14:0(3-OH)); enzyme: Phosphatidate cytidylyltransferase; found in 1 microbe, among them Escherichia coli; source PathBank
Cytidine triphosphate => CDP-DG(12:0(3-OH)/14:0); enzyme: Phosphatidate cytidylyltransferase; found in 1 microbe, among them Escherichia coli; source PathBank
Cytidine triphosphate => CDP-DG(12:0(3-OH)/15:0); enzyme: Phosphatidate cytidylyltransferase; found in 1 microbe, among them Escherichia coli; source PathBank
Cytidine triphosphate => CDP-DG(12:0(3-OH)/15:0cyclo); enzyme: Phosphatidate cytidylyltransferase; found in 1 microbe, among them Escherichia coli; source PathBank
Cytidine triphosphate => CDP-DG(12:0(3-OH)/17:0cycw7c); enzyme: Phosphatidate cytidylyltransferase; found in 1 microbe, among them Escherichia coli; source PathBank
Cytidine triphosphate => CDP-DG(12:0(3-OH)/18:1(9Z)); enzyme: Phosphatidate cytidylyltransferase; found in 1 microbe, among them Escherichia coli; source PathBank
Cytidine triphosphate => CDP-DG(12:0(3-OH)/19:0cycv8c); enzyme: Phosphatidate cytidylyltransferase; found in 1 microbe; source PathBank
Cytidine triphosphate => CDP-DG(12:0(3-OH)/19:iso); enzyme: Phosphatidate cytidylyltransferase; found in 1 microbe, among them Escherichia coli; source PathBank
Cytidine triphosphate => CDP-DG(12:0/10:0(3-OH)); enzyme: Phosphatidate cytidylyltransferase; found in 1 microbe, among them Escherichia coli; source PathBank
Cytidine triphosphate => CDP-DG(12:0/14:0(3-OH)); enzyme: Phosphatidate cytidylyltransferase; found in 1 microbe, among them Escherichia coli; source PathBank
Cytidine triphosphate => CDP-DG(12:0/19:iso); enzyme: Phosphatidate cytidylyltransferase; found in 1 microbe, among them Escherichia coli; source PathBank
Cytidine triphosphate => CDP-DG(14:0(3-OH)/12:0(3-OH)); enzyme: Phosphatidate cytidylyltransferase; found in 1 microbe, among them Escherichia coli; source PathBank
Cytidine triphosphate => CDP-DG(14:0(3-OH)/12:0); enzyme: Phosphatidate cytidylyltransferase; found in 1 microbe, among them Escherichia coli; source PathBank
Cytidine triphosphate => CDP-DG(14:0(3-OH)/16:1(9Z)); enzyme: Phosphatidate cytidylyltransferase; found in 1 microbe; source PathBank
Cytidine triphosphate => CDP-DG(14:0(3-OH)/17:0cycw7c); enzyme: Phosphatidate cytidylyltransferase; found in 1 microbe, among them Escherichia coli; source PathBank
Cytidine triphosphate => CDP-DG(14:0/12:0(3-OH)); enzyme: Phosphatidate cytidylyltransferase; found in 1 microbe, among them Escherichia coli; source PathBank
Cytidine triphosphate => CDP-DG(15:0/10:0(3-OH)); enzyme: Phosphatidate cytidylyltransferase; found in 1 microbe, among them Escherichia coli; source PathBank
Cytidine triphosphate => CDP-DG(15:0/12:0(3-OH)); enzyme: Phosphatidate cytidylyltransferase; found in 1 microbe, among them Escherichia coli; source PathBank
Cytidine triphosphate => CDP-DG(15:0cyclo/10:0(3-OH)); enzyme: Phosphatidate cytidylyltransferase; found in 1 microbe, among them Escherichia coli; source PathBank
Cytidine triphosphate => CDP-DG(16:0/10:0(3-OH)); enzyme: Phosphatidate cytidylyltransferase; found in 1 microbe, among them Escherichia coli; source PathBank
Cytidine triphosphate => CDP-DG(16:0/14:0(3-OH)); enzyme: Phosphatidate cytidylyltransferase; found in 1 microbe, among them Escherichia coli; source PathBank
Cytidine triphosphate => CDP-DG(16:1(9Z)/14:0(3-OH)); enzyme: Phosphatidate cytidylyltransferase; found in 1 microbe, among them Escherichia coli; source PathBank
Cytidine triphosphate => CDP-DG(17:0cycw7c/10:0(3-OH)); enzyme: Phosphatidate cytidylyltransferase; found in 1 microbe, among them Escherichia coli; source PathBank
Cytidine triphosphate => CDP-DG(17:0cycw7c/12:0(3-OH)); enzyme: Phosphatidate cytidylyltransferase; found in 1 microbe, among them Escherichia coli; source PathBank
Cytidine triphosphate => CDP-DG(17:0cycw7/i-19:0); enzyme: Phosphatidate cytidylyltransferase; found in 1 microbe, among them Escherichia coli; source PathBank
Cytidine triphosphate => CDP-DG(18:1(9Z)/12:0(3-OH)); enzyme: Phosphatidate cytidylyltransferase; found in 1 microbe, among them Escherichia coli; source PathBank
Cytidine triphosphate => CDP-DG(19:0cycv8c/10:0(3-OH)); enzyme: Phosphatidate cytidylyltransferase; found in 1 microbe, among them Escherichia coli; source PathBank
Cytidine triphosphate => CDP-DG(19:0cycv8c/12:0(3-OH)); enzyme: Phosphatidate cytidylyltransferase; found in 1 microbe, among them Escherichia coli; source PathBank
Cytidine triphosphate => CDP-DG(19:iso/10:0(3-OH)); enzyme: Phosphatidate cytidylyltransferase; found in 1 microbe, among them Escherichia coli; source PathBank